mansonone G
organism not stated, Comparative Toxicogenomics Database, MeSH C586321

Mansonone G analog results in decreased activity of protein:
- PPARG (PMID 28625492)
